AdcR regulon
Lactococcus lactis subsp. lactis Il1403, RegPrecise 3

Biological process: Zinc homeostasis
Effector: Zinc ion, (Zn2+)
Regulator family: MarR
Regulator locus tag: L168265
Regulog: AdcR - Streptococcaceae
Regulator type: Transcription factor
Regulation mode: repressor
Size: 5 genes in 2 operons
Method: comparative genomics reconstruction; positions are relative to the first gene's start codon

Regulated operons:
- rpsN2. Site: ACTTAACTGGTTAACT at -42 (score 5.6). Genes: rpsN2 (L110165): Small subunit ribosomal protein S14, zinc-independent.
- adcR-adcA-adcC-adcB. Site: AATTAACCAGTAAACT at -37 (score 5.9). Genes: adcR (L168265): Zinc homeostasis trancsriptional regulator AdcR, MarR family; adcA (L167426): Zinc ABC transporter, substrate-binding protein; adcC (L166512): Zinc ABC transporter, ATP-binding protein; adcB (L165709): Zinc ABC transporter, permease protein.
